Protein: NFAT5 (nuclear factor of activated T cells 5)
Organism: Homo sapiens
Source: PhosphoSitePlus regulatory sites
Protein type: Transcription factor
UniProt: O94916-2

Modified sites with a known effect (7):
- S134 phosphorylation: NTVQQHPsTPKRHTV | function: intracellular localization | PMID 21209322
- T135 phosphorylation: TVQQHPStPKRHTVL | function: intracellular localization | process: transcription, induced | PMID 21209322
- Y143 phosphorylation: PKRHTVLyISPPPED | function: activity, induced; molecular association, regulation; intracellular localization | process: transcription, induced; transcription, altered | protein binding: PLCG1 (induced) | PMID 20080774; 20351292; 20585028; 30190682
- S155 phosphorylation: PEDLLDNsRMSCQDE | function: intracellular localization | PMID 18411282; 21209322
- S158 phosphorylation: LLDNSRMsCQDEGCG | function: intracellular localization | PMID 18411282
- K282 acetylation: GRNTTPCkEVDIEGT | domain RHD_DNA_bind | function: molecular association, regulation | process: transcription, inhibited | other binding: DNA (disrupted) | PMID 26297866
- K668 trimethylation: KQQQIQPkAYNPETL | function: activity, induced; protein stabilization; molecular association, regulation; intracellular localization | process: transcription, induced | protein binding: TRAF6 (disrupted); STAM1 (induced); KPNB1 (induced) | note: enhanced MGMT transcription; nuclear localizationn;  positively correlated with p-EGFR Y1068 and p-EZH2 S21 expression;   methylation protects NFAT5 from ubiquitin-mediated lysosome degradation | PMID 37429858
